C1a-C2b:*-C5a:C4a-C2b; C4a-C2b:O4a+*-*+S2a:C1a-C2b
KEGG reaction class RC03306 (atom-type changes at the reaction centre, the different atoms and the matched atoms)

[Substrate-product pairs]
* Acetaldehyde / 3-(Methylthio)acryloyl-CoA

[Reactions]
* 3-(Methylthio)acryloyl-CoA + 2 H2O <=> Acetaldehyde + Methanethiol + CoA + CO2 (R10936)

[Orthologs]
* (methylthio)acryloyl-CoA hydratase [EC:4.2.1.155] (K20036)
